microRNA: hsa-miR-4782-3p
Species: Homo sapiens
Database: miRTarBase
Content: experimentally tested microRNA to target interactions; genes are those of the organism named

Repressed targets with strong evidence (3):
- ZEB2 (zinc finger E-box binding homeobox 2): Luciferase reporter assay, qRT-PCR, Western blot (site ACACUUGUGAAUUGUGACAAUCA); PMID 24556800
- USP14 (ubiquitin specific peptidase 14): Luciferase reporter assay, qRT-PCR, Western blot (site CAUGGAAACAUGGGCACAAUCAA, CAUGGAAACAUGGGCAAAAAAA); Luciferase reporter assay, qRT-PCR (site CAUGGAAACAUGGGCACAAUCAA, CAUGGAAACAUGGGCAAAAAAAA); PMID 24556800, 26782643
- XIAP (X-linked inhibitor of apoptosis): Luciferase reporter assay, qRT-PCR, Western blot (site UAACUAAUAUAAUAGGACAAUCA); PMID 24556800

Weak evidence from HITS-CLIP, PMID 23313552 (2):
- MBNL1 (muscleblind like splicing regulator 1)
- FLOT2 (flotillin 2)

Weak evidence from HITS-CLIP, PMID 23824327 (4):
CHRM3 LIPC RAB30 SATB2

Weak evidence from HITS-CLIP, PMID 27418678 (1):
ZNF268

Weak evidence from PAR-CLIP, HITS-CLIP, PMID 21572407 (1):
- OIP5 (Opa interacting protein 5)

Weak evidence from PAR-CLIP, PMID 20371350 (3):
NCMAP, QRFPR, RPL36A

Weak evidence from PAR-CLIP, PMID 21572407 (7):
PCMT1, ZNF460, PUM1, ROBO1, TOR1AIP1, FOXC1, C8orf33

Weak evidence from PAR-CLIP, PMID 22012620 (2):
GPR176, BMS1

Weak evidence from PAR-CLIP, PMID 22100165 (2):
RPP14, SSH2

Weak evidence from PAR-CLIP, PMID 23446348 (5):
- CEP19 (centrosomal protein 19)
- ZBTB18 (zinc finger and BTB domain containing 18)
- GXYLT1 (glucoside xylosyltransferase 1)
- HMGA2 (high mobility group AT-hook 2)
- SHMT1 (serine hydroxymethyltransferase 1)

Weak evidence from PAR-CLIP, PMID 23592263 (8):
CHD7, CLIP2, MDM4, PEDS1, PEDS1-UBE2V1, RASSF8, STARD7, UBE2V1

Weak evidence from PAR-CLIP, PMID 24398324 (2):
MOB4 HSPE1-MOB4

Weak evidence from PAR-CLIP, PMID 27292025 (1):
- RDH10 (retinol dehydrogenase 10)
